Text mining of the figure suggests these Homo sapiens genes: APC, GSK3B, CTNNB1
Text mining of the figure suggests these Mus musculus genes: Apc, Ctnnb1, Apk

Caption: The pathways participate in tumourigenesis of CCA. A, Extracellular WNT glycoproteins appear and bind to Frizzled receptors and the co‐receptors LRP5 (low‐density lipoprotein receptor‐related protein 5) and LRP6, DVL inhibit the destruction complex that made of APC, GSK3β and AXIN and results in the accumulation of β‐catenin in cell cytoplasm. β‐catenin enters nucleus and combines with TCF/LEF transcription factors to regulate the expression of target genes. Then, influencing the CCA. B, NF‐kB integrates with inhibiting factor IkB in the stationary state. After IkBs are phosphorylated by IKK or ubiquitnated by SCF‐E3 and degraded by protease, NF‐kB is activated and entering nucleus to induce the transcription of target genes. C, DSL family bind to notch receptors and stimulate the notch protein shear. And the generated NICD turns into nucleus to combine with transcription factor CLS. The compound activates the expression of target genes to induce CCA (D) EGFRs combine with EGFR ligands to activate protein kinases. Thymidine kinase is phosphorylated to stimulate Ras2/Raf2/MAPK signalling pathway, PI3K/AKT pathway and JAK/STAT pathway that play important roles in CCA carcinogenesis
Paper: The role of tumour microenvironment: a new vision for cholangiocarcinoma. Ziyan Chen, et al. J Cell Mol Med. 2019 Jan;23(1):59-69. PMC6307844, F1
Pathway figure: Pathways participate in tumourigenesis of CCA
